# HOXB7
Type: protein
Organism: Homo sapiens
Identifier: P09629
Protein name: Homeobox protein Hox-B7

Curated causal relations that act on it:
CSNK2A1 (Casein kinase II subunit alpha) down-regulates the activity of HOXB7 by phosphorylation at Thr204 (KTAGPGTtGQDRAEA), Ser133 (IYPWMRSsGTDRKRG).
  Evidence (PMID 11290787; Mus musculus, 32D cell): Thus, we concluded that CKII can phosphorylate HOXB7 in vitro and that this phosphorylation occurs at both of the CKII target sites, S133 and T204.   Wild-type HOXB7 inhibited the differentiation of 32D cells, whereas mutations in the Pbx-binding pentapeptide motif or the DNA-binding homeodomain, as well as internal deletions of the N-terminal unique region, blocked this effect. Interestingly, mutations eliminating two target sites for casein kinase II, the glutamate-rich C terminus, or the first 14 amino acids of HOXB7, led to enhanced 32D differentiation.